Text mining of the figure suggests these Homo sapiens genes: ZEB1, ZEB2, CDH1
Text mining of the figure suggests these Mus musculus genes: Zeb1, Zeb2, Cdh1

Caption: Schema of miR-205 regulated ZEB1, ZEB2, EMT pathway. A model for the regulatory mechanism of EMT by Mel-18. Loss of Mel-18 in breast cancer leads to hypermethylation of the CGrich region of the miR-205 promoter by regulating recruitment of DNMT family proteins to the miR-205 proximal promoter, and results in downregulation of miR-205 expression. This epigenetic repression of miR-205 leads to upregulation of the target genes, ZEB1 and ZEB2, and consequently activates ZEB1- and ZEB2-mediated repression of E-cadherin transcription. Thus, loss of E-cadherin by the miR-205/ZEB1-ZEB2 cascade following Mel-18 depletion in breast cancer induces the EMT and tumor invasion
Paper: Expression signatures and roles of microRNAs in inflammatory breast cancer. Yihang Qi, et al. Cancer Cell Int. 2019;19:23. PMC6357482, F8
Pathway figure: Schema of miR-205 regulated ZEB1, ZEB2, EMT pathway
